MNXR162299: Polyphosphate utilization GDP dependent

Reaction: Polyphosphate 50 + 47 GDP = 47 GTP + triphosphate
Not balanced or not checked.
Compounds:
- Polyphosphate 50 (MNXM1094021; biggM:ppi50)
- GDP (MNXM1103285; chebi:58189), C10H12N5O11P2, charge -3, SMILES NC1=NC2=C(N=CN2[C@@H]2O[C@H](COP(=O)([O-])OP(=O)([O-])[O-])[C@@H](O)[C@H]2O)C(=O)N1
- GTP (MNXM1103553; chebi:37565), C10H12N5O14P3, charge -4, SMILES NC1=NC2=C(N=CN2[C@@H]2O[C@H](COP(=O)([O-])OP(=O)([O-])OP(=O)([O-])[O-])[C@@H](O)[C@H]2O)C(=O)N1
- triphosphate (MNXM332; chebi:18036), O10P3, charge -5, SMILES O=P([O-])([O-])OP(=O)([O-])OP(=O)([O-])[O-]

The same reaction in each source database:
- BiGG PPK50_B (Polyphosphate utilization GDP dependent): 47 GTP C10H12N5O14P3 + Inorganic triphosphate = 47 GDP C10H12N5O11P2 + Polyphosphate 50
